Relations of Homo sapiens MAP9 in PhosphoSitePlus, through Pathway Commons

MAP9 has its phosphorylation controlled by AURKA [PMID 17925329, 20615875, 24719451, 27251275]; PLK1 [PMID 20615875, 22617229].